Pathway: ethanol degradation
Organism: Geobacillus stearothermophilus (Bacillus stearothermophilus)

Class: Alcohol metabolism

Sub-pathway: acetate from ethanol
Step 2 of 2: Aldehyde dehydrogenase, UniProt P45959, EC 1.2.1.3
  an aldehyde + NAD(+) + H2O = a carboxylate + NADH + 2 H(+) [RHEA:16185]
Step 2 of 2: Aldehyde dehydrogenase, thermostable, gene aldHT, UniProt P42329, EC 1.2.1.5
  an aldehyde + NADP(+) + H2O = a carboxylate + NADPH + 2 H(+) [RHEA:11888]
  an aldehyde + NAD(+) + H2O = a carboxylate + NADH + 2 H(+) [RHEA:16185]
